Organism: Homo sapiens

Receptors in cell-cell communication lists:
1. HTR1A (5-hydroxytryptamine receptor 1A): listed by CellPhoneDB v5; Signaling by Serotonin; ligand-receptor
2. HTR1B (5-hydroxytryptamine receptor 1B): listed by CellPhoneDB v5; Signaling by Serotonin; ligand-receptor
3. HTR1D (5-hydroxytryptamine receptor 1D): listed by CellPhoneDB v5; Signaling by Serotonin; ligand-receptor
4. HTR1E (5-hydroxytryptamine receptor 1E): listed by CellPhoneDB v5; Signaling by Serotonin; ligand-receptor
5. HTR1F (5-hydroxytryptamine receptor 1F): listed by CellPhoneDB v5; Signaling by Serotonin; ligand-receptor
6. HTR2A (5-hydroxytryptamine receptor 2A): listed by CellPhoneDB v5; Signaling by Serotonin; ligand-receptor
7. HTR2B (5-hydroxytryptamine receptor 2B): listed by CellPhoneDB v5; Signaling by Serotonin; ligand-receptor
8. HTR2C (5-hydroxytryptamine receptor 2C): listed by CellPhoneDB v5; Signaling by Serotonin; ligand-receptor
9. HTR3A+HTR3B+HTR3C+HTR3D+HTR3E: listed by CellPhoneDB v5; Signaling by Serotonin; ligand-receptor
10. HTR4 (5-hydroxytryptamine receptor 4): listed by CellPhoneDB v5; Signaling by Serotonin; ligand-receptor
11. HTR5A (5-hydroxytryptamine receptor 5A): listed by CellPhoneDB v5; Signaling by Serotonin; ligand-receptor
12. HTR6 (5-hydroxytryptamine receptor 6): listed by CellPhoneDB v5; Signaling by Serotonin; ligand-receptor
13. HTR7 (5-hydroxytryptamine receptor 7): listed by CellPhoneDB v5; Signaling by Serotonin; ligand-receptor

Ligand: 5-HT (made or released through TPH1+SLC18A1)